MNXR161453: Phospholipid: diacylglycerol acyltransferase (16:1(9Z)/14:0/16:0)

Reaction: 1,2-Diacyl-sn-glycerol(16:1(9Z)/14:0) (MNXM1091519) + Phosphatidylcholine(16:0/16:0) (MNXM1093717) = 1-16:0-2-lysophosphatidylcholine (MNXM1091649) + Triacylglycerol (16:1(9Z)/14:0/16:0) (MNXM1094186)
Not balanced or not checked.
Compounds:
- 1,2-Diacyl-sn-glycerol(16:1(9Z)/14:0) (MNXM1091519; biggM:12dgr1619Z140)
- Phosphatidylcholine(16:0/16:0) (MNXM1093717; biggM:pc160)
- 1-16:0-2-lysophosphatidylcholine (MNXM1091649; biggM:1agpc160)
- Triacylglycerol (16:1(9Z)/14:0/16:0) (MNXM1094186; biggM:tag1619Z140160)

The same reaction in each source database:
- BiGG PLDAGAT_HDE_MYRS_PALM_PC_2_c (Phospholipid: diacylglycerol acyltransferase (16:1(9Z)/14:0/16:0)): 1-16:0-2-lysophosphatidylcholine + Triacylglycerol (16:1(9Z)/14:0/16:0) = 1,2-Diacyl-sn-glycerol(16:1(9Z)/14:0) + Phosphatidylcholine(16:0/16:0)
